# GntR regulon

Organism: Staphylococcus haemolyticus JCSC1435
Source: RegPrecise 3
Regulator type: Transcription factor
Regulation mode: repressor
Size: 3 genes in 1 operons
Method: comparative genomics reconstruction; positions are relative to the first gene's start codon

Regulated operons:
Operon gntR-gntK-gntP
  Site: ATACTTGTATACAAGTTG at -44 (score 6.6)
  gntR (SH0574): gluconate operon transcriptional repressor
  gntK (SH0575): gluconokinase
  gntP (SH0576): gluconate permease

Biological process: Gluconate utilization
Effector: Gluconate
Regulator family: GntR/Others
Regulator locus tag: SH0574
Regulog: GntR - Staphylococcaceae
